Regulon: T-box(Phe) regulon
Species: Clostridium botulinum A str. ATCC 3502
Database: RegPrecise 3
Biological process: Amino acid metabolism
Effector: Phe-tRNA
Regulator family: RF00230
Regulog: T-box(Phe) - Clostridiaceae
Regulator type: RNA regulatory element
Size: 2 genes in 1 operons
Method: comparative genomics reconstruction; positions are relative to the first gene's start codon

Regulated operons:
- pheS-pheT. Element: ATATTAAACTATGAT... at -290 (score 114.9). Genes: pheS (CBO3131): Phenylalanyl-tRNA synthetase alpha chain (EC 6.1.1.20); pheT (CBO3130): Phenylalanyl-tRNA synthetase beta chain (EC 6.1.1.20).
